Organism: Pseudomonas aeruginosa PAO1
Location: Cytoplasmic Membrane
General function: bacterial-type flagellum-dependent cell motility, bacterial-type flagellum-dependent swarming motility, bacterial-type flagellum-dependent cell motility, bacterial-type flagellum-dependent swarming motility, bacterial-type flagellum-dependent swarming motility

Protein: chemotaxis protein MotB (motB, PA4953); also called rpmB